Pathway figure: Expression profile of BpbHLHs and terpenoid synthesis pathway genes
Paper: Analysis of BpbHLH Gene Family Responsive to MeJA Signalling in Betula platyphylla Suk. and Functional Mechanisms of BpbHLH42/44 in Genetic Improvement and Triterpenoid Biosynthesis. Ying Li, et al. Plant Biotechnol J. 2026 Jun;24(6). PMC13205763, F1

Caption: Expression profile of BpbHLHs and terpenoid synthesis pathway genes. BpbHLH genes can be co‐expressed with BpX genes, BpGDS genes, BpTPS9 gene, BpSE genes, BpSS genes, BpW genes and BpY genes. The bHLH TFs were identified from the birch genome and MeJA‐induced transcriptome using Weighted Gene Co‐expression Network Analysis (WGCNA)
